TPP regulon
Clostridium bolteae ATCC BAA-613, RegPrecise 3

Biological process: Thiamine biosynthesis
Effector: Thiamine pyrophosphate
Regulator family: RF00059
Regulog: TPP - Clostridia-3
Regulator type: RNA regulatory element
Size: 4 genes in 2 operons
Method: comparative genomics reconstruction; positions are relative to the first gene's start codon

Regulated operons:
- thiW-thiM. Element: CTAAATGACAACAGG... at -118 (score 60.6). Genes: thiW (CLOBOL_04495): Substrate-specific component ThiW of predicted thiazole ECF transporter; thiM (CLOBOL_04494): Hydroxyethylthiazole kinase (EC 2.7.1.50).
- thiD-cytX. Element: TTGTAAATAAACGGG... at -253 (score 51.8). Genes: thiD (CLOBOL_02869): Phosphomethylpyrimidine kinase (EC 2.7.4.7); cytX (CLOBOL_02868): Predicted hydroxymethylpyrimidine transporter CytX.
